# ATP1B3
Organism: Homo sapiens
Identifier: P54709
Protein name: Sodium/potassium-transporting ATPase subunit beta-3

Regulation collected from pathway and interaction resources:
- AR (Androgen receptor) regulates transcription of ATP1B3 [HTRIdb; PMID 20610535]

Intercellular roles and location: cell surface, intracellular, plasma membrane, plasma membrane transmembrane, transmembrane, transmembrane predicted, transporter